THRB (thyroid hormone receptor beta)
Homo sapiens, CollecTRI2

Regulator class: DNA-binding transcription factor
Content: signed links from curated resources and from text mining of abstracts (ExTRI2); counts in brackets are statements of an increase or a decrease

Activated targets (29):
- MLXIPL (MLX interacting protein like): TFactS, GEREDB; PMID 19324998
- CRABP1 (cellular retinoic acid binding protein 1): ExTRI2; PMID 15130509
- SERPINC1 (serpin family C member 1): ExTRI2, GEREDB (2 up, 0 down); PMID 8761481
- IL2 (interleukin 2): ExTRI2; PMID 3928174
- SSR4 (signal sequence receptor subunit 4): ExTRI2; PMID 37992217
- SLC5A5 (solute carrier family 5 member 5): ExTRI2; PMID 30074255
- HLA-DRB4 (major histocompatibility complex, class II, DR beta 4): ExTRI2; PMID 7971966, 7708497
- PPARGC1A (PPARG coactivator 1 alpha): ExTRI2; PMID 29945885
- MIR34A (microRNA 34a): ExTRI2; PMID 23770290
- APOC2 (apolipoprotein C2): ExTRI2, GEREDB (2 up, 0 down); PMID 9651383, 12585964
- OPN1MW (opsin 1, medium wave sensitive): GEREDB; PMID 20203194
- HLF (HLF transcription factor, PAR bZIP family member): ExTRI2; PMID 18239067
- VIM (vimentin): ExTRI2; PMID 26552408
- TRIB2 (tribbles pseudokinase 2): ExTRI2; PMID 36631163
- PER2 (period circadian regulator 2): ExTRI2; PMID 33869182
- FN1 (fibronectin 1): GEREDB; PMID 15525600
- KLF9 (KLF transcription factor 9): ExTRI2; PMID 37992217
- APOA2 (apolipoprotein A2): ExTRI2, NTNU Curated; PMID 12959642, 9230055
- HIF1A (hypoxia inducible factor 1 subunit alpha): ExTRI2, GEREDB (3 up, 0 down); PMID 16862226, 18239067
- CTSK (cathepsin K): ExTRI2; PMID 37992217
- STC1 (stanniocalcin 1): ExTRI2; PMID 20827662
- ESRRA (estrogen related receptor alpha): ExTRI2; PMID 29945885
- TG (thyroglobulin): ExTRI2; PMID 30074255
- PTGDS (prostaglandin D2 synthase): GEREDB; PMID 9162076
- APOA1 (apolipoprotein A1): ExTRI2; PMID 9003181
- E2F1 (E2F transcription factor 1): TFactS; PMID 12511608
- ABCB4 (ATP binding cassette subfamily B member 4): ExTRI2; PMID 29895698
- AATF (apoptosis antagonizing transcription factor): ExTRI2; PMID 8089273
- IHH (Indian hedgehog signaling molecule): ExTRI2; PMID 27026086

Repressed targets (26):
- APOB (apolipoprotein B): ExTRI2; PMID 22784847
- BAX (BCL2 associated X, apoptosis regulator): ExTRI2; PMID 23840792
- CCND1 (cyclin D1): ExTRI2, GEREDB, NTNU Curated (0 up, 3 down); PMID 12951064, 18037966, 15601836, 34936295
- CDKN1A (cyclin dependent kinase inhibitor 1A): ExTRI2; PMID 23840792
- CGA (glycoprotein hormones, alpha polypeptide): HTRI, TRRUST, NTNU Curated, DoRothEA_A (0 up, 2 down); PMID 2480596, 9709914, 9605924
- CREB1 (cAMP responsive element binding protein 1): GEREDB; PMID 15601836
- CSN2 (casein beta): ExTRI2; PMID 21399657
- CTNNB1 (catenin beta 1): ExTRI2, NTNU Curated (0 up, 5 down); PMID 20844001
- EGFR (epidermal growth factor receptor): ExTRI2; PMID 8393457
- EIF4G1 (eukaryotic translation initiation factor 4 gamma 1): ExTRI2; PMID 36293372
- HCN4 (hyperpolarization activated cyclic nucleotide gated potassium channel 4): GEREDB; PMID 19629520
- IFNG (interferon gamma): ExTRI2; PMID 3928174
- LCT (lactase): ExTRI2; PMID 11309648
- MTOR (mechanistic target of rapamycin kinase): ExTRI2; PMID 36293372
- MYH7 (myosin heavy chain 7): ExTRI2, NTNU Curated; PMID 11731612, 26315584
- MYOG (myogenin): ExTRI2; PMID 11718722
- OPN1SW (opsin 1, short wave sensitive): GEREDB; PMID 17436273
- PTGS1 (prostaglandin-endoperoxide synthase 1): ExTRI2; PMID 6552684
- RUNX2 (RUNX family transcription factor 2): ExTRI2 (2 up, 3 down); PMID 27253998, 31865591, 29750276, 6551908
- SPHK1 (sphingosine kinase 1): ExTRI2; PMID 6552684
- SPP1 (secreted phosphoprotein 1): ExTRI2; PMID 6552684
- SREBF1 (sterol regulatory element binding transcription factor 1): TFactS; PMID 16794015
- TFAP2A (transcription factor AP-2 alpha): ExTRI2; PMID 33774011
- TNFRSF18 (TNF receptor superfamily member 18): ExTRI2; PMID 6552684
- TRH (thyrotropin releasing hormone): TFactS, GEREDB, NTNU Curated (1 up, 3 down); PMID 20100814, 16936638, 9827656, 9312095, 1480171, 8837332, 9605924
- TSHB (thyroid stimulating hormone subunit beta): ExTRI2, NTNU Curated (0 up, 7 down); PMID 24055033, 22570333, 29407449, 34237030, 7207864, 2120122, 2693312

Targets with no sign in the literature, given a positive sign by the database's default rules (28):
- ACACA (acetyl-CoA carboxylase alpha): NTNU Curated; PMID 11907029
- ADRB1 (adrenoceptor beta 1): ExTRI2; PMID 26315584
- ADRB2 (adrenoceptor beta 2): ExTRI2; PMID 26315584
- ATP2A2 (ATPase sarcoplasmic/endoplasmic reticulum Ca2+ transporting 2): ExTRI2; PMID 26315584
- CDKN2A (cyclin dependent kinase inhibitor 2A): ExTRI2; PMID 29625991
- CYP27B1 (cytochrome P450 family 27 subfamily B member 1): NTNU Curated; PMID 23307792
- CYP3A4 (cytochrome P450 family 3 subfamily A member 4): ExTRI2; PMID 35452598
- DIO1 (iodothyronine deiodinase 1): ExTRI2; PMID 21159845
- FGF21 (fibroblast growth factor 21): NTNU Curated; PMID 20236931
- GGH (gamma-glutamyl hydrolase): ExTRI2; PMID 2903439
- GH1 (growth hormone 1): NTNU Curated; PMID 7750503
- HCN2 (hyperpolarization activated cyclic nucleotide gated potassium and sodium channel 2): ExTRI2; PMID 26315584
- ISLR2 (immunoglobulin superfamily containing leucine rich repeat 2): ExTRI2; PMID 30986821
- KLK1 (kallikrein 1): ExTRI2; PMID 2775456
- LDLR (low density lipoprotein receptor): GEREDB; PMID 19916081
- MYH6 (myosin heavy chain 6): ExTRI2, TFactS; PMID 26315584
- PDZK1 (PDZ domain containing 1): ExTRI2; PMID 28928085
- PFKP (phosphofructokinase, platelet): GEREDB; PMID 16862226
- PIAS3 (protein inhibitor of activated STAT 3): GEREDB; PMID 20729845
- PKD1 (polycystin 1, transient receptor potential channel interacting): NTNU Curated; PMID 15291740
- POR (cytochrome p450 oxidoreductase): HTRI, TRRUST, DoRothEA_A; PMID 21393444
- PRL (prolactin): ExTRI2; PMID 2903439
- SLC2A1 (solute carrier family 2 member 1): GEREDB; PMID 16862226
- STRA6 (signaling receptor and transporter of retinol STRA6): ExTRI2; PMID 30986821
- THRB (thyroid hormone receptor beta): NTNU Curated; PMID 1339272, 16236718
- TSHR (thyroid stimulating hormone receptor): GEREDB; PMID 12429043
- UCP1 (uncoupling protein 1): GEREDB; PMID 19906816
- UCP3 (uncoupling protein 3): ExTRI2; PMID 10567719
